Organism: Homo sapiens

Regulation collected from pathway and interaction resources:
1. STAT3 (Signal transducer and activator of transcription 3) induces transcription of [this gene product] [TransmiR; PMID 20797623, 27189061]
2. EMX2 (Homeobox protein EMX2) induces transcription of [this gene product] [TransmiR; PMID 25635127]
3. ESR1 (Estrogen receptor) represses transcription of [this gene product] [TransmiR; PMID 19826037]
4. ETS1 (Protein C-ets-1) represses transcription of [this gene product] [TransmiR; PMID 24080728]
5. EZH2 (Histone-lysine N-methyltransferase EZH2) represses transcription of [this gene product] [TransmiR; PMID 28184935]
6. MYCN (N-myc proto-oncogene protein) induces transcription of [this gene product] [TransmiR; PMID 27167114]
7. TGFB1 (Transforming growth factor beta-1 proprotein) induces transcription of [this gene product] [TransmiR; PMID 20023698]
8. TNF (Tumor necrosis factor) represses transcription of [this gene product] [TransmiR; PMID 24954507]
9. TP63 (Tumor protein 63) represses transcription of [this gene product] [TransmiR; PMID 22228303]
10. TWIST1 (Twist-related protein 1) induces transcription of [this gene product] [TransmiR; PMID 21352471]

Target: hsa-miR-181b-3p
Identifier: MIMAT0022692